Organism: Bacillus cereus (strain 03BB102)

Sub-pathway: D-glyceraldehyde 3-phosphate and glycerone phosphate from D-glucose
Step 3 of 4: ATP-dependent 6-phosphofructokinase, gene pfkA (BCA_4709), UniProt C1EUU3, EC 2.7.1.11
  beta-D-fructose 6-phosphate + ATP = beta-D-fructose 1,6-bisphosphate + ADP + H(+) [RHEA:16109]
  Cofactors: Mg(2+)
  Regulation: Allosterically activated by ADP and other diphosphonucleosides, and allosterically inhibited by phosphoenolpyruvate.
  Location: Cytoplasm
  Function: Catalyzes the phosphorylation of D-fructose 6-phosphate to fructose 1,6-bisphosphate by ATP, the first committing step of glycolysis.
  Evidence for the pathway: by sequence model

Sub-pathway: pyruvate from D-glyceraldehyde 3-phosphate
Step 2 of 5: Phosphoglycerate kinase, gene pgk (BCA_5249), UniProt C1EZA3, EC 2.7.2.3
  (2R)-3-phosphoglycerate + ATP = (2R)-3-phospho-glyceroyl phosphate + ADP [RHEA:14801]
  Location: Cytoplasm
  Evidence for the pathway: by sequence model
Step 3 of 5: 2,3-bisphosphoglycerate-dependent phosphoglycerate mutase, gene gpmA (BCA_2573), UniProt C1EUQ5, EC 5.4.2.11
  (2R)-2-phosphoglycerate = (2R)-3-phosphoglycerate [RHEA:15901]
  Function: Catalyzes the interconversion of 2-phosphoglycerate and 3-phosphoglycerate.
  Evidence for the pathway: by sequence model
Step 4 of 5: Enolase, gene eno (BCA_5246), UniProt C1EZA0, EC 4.2.1.11
  (2R)-2-phosphoglycerate = phosphoenolpyruvate + H2O [RHEA:10164]
  Cofactors: Mg(2+)
  Location: Cytoplasm. Secreted. Cell surface
  Function: Catalyzes the reversible conversion of 2-phosphoglycerate (2-PG) into phosphoenolpyruvate (PEP). It is essential for the degradation of carbohydrates via glycolysis.
  Evidence for the pathway: by sequence model

Pathway: glycolysis (carbohydrate degradation) in Bacillus cereus (strain 03BB102).
